1-(9Z,12Z-octadecadienoyl)-sn-glycerol + H2O = (9Z,12Z)-octadecadienoate + glycerol + H(+)
Rhea reaction RHEA:40603

Left side:
- 1-(9Z,12Z-octadecadienoyl)-sn-glycerol [1-linoleoyl-sn-glycerol]: CHEBI:75561; formula C21H38O4, charge 0; SMILES CCCCC/C=C\C/C=C\CCCCCCCC(=O)OC[C@@H](O)CO
- H2O [water]: CHEBI:15377; formula H2O, charge 0; SMILES O
Right side:
- (9Z,12Z)-octadecadienoate [linoleate]: CHEBI:30245; formula C18H31O2, charge -1; SMILES CCCCC/C=C\C/C=C\CCCCCCCC(=O)[O-]
- glycerol: CHEBI:17754; formula C3H8O3, charge 0; SMILES OCC(O)CO
- H(+) [hydron]: CHEBI:15378; formula H, charge 1; SMILES [H+]
Reaction SMILES (left to right): CCCCC/C=C\C/C=C\CCCCCCCC(=O)OC[C@@H](O)CO.[H]O[H]>>CCCCC/C=C\C/C=C\CCCCCCCC(=O)[O-].OCC(O)CO.[H+]
Status: approved, chemically balanced.
Specific form of: 1-(9Z,12Z-octadecadienoyl)-glycerol + H2O = (9Z,12Z)-octadecadienoate + glycerol + H(+) (RHEA:48428)

Literature: PMID:7295742
